Regulon: Glycine regulon
Organism: Clostridium bartlettii DSM 16795
Source: RegPrecise 3
Regulator type: RNA regulatory element
Size: 2 genes in 2 operons
Method: comparative genomics reconstruction; positions are relative to the first gene's start codon
Biological process: Glycine metabolism
Effector: Glycine
Regulator family: RF00504
Regulog: Glycine - Clostridiaceae

Regulated operons:
- potE. Element: TGAAATTTATGGGAG... at -266 (score 47.1). Genes: potE (CLOBAR_00195): Amino acid permease family protein.
- glyP. Element: GAAACTTTACAGAAG... at -349 (score 38.8); TAGGATACTCTGGAG... at -264 (score 67.6). Genes: glyP (CLOBAR_02646): Sodium/glycine symporter GlyP.
